SynGO synapse annotation of Vps35
GO-CAM causal activity model. Organism: Mus musculus.
Rationale: Fig 1A and B show that endogenous VPS35 highly overlaps with VAMP2, indicating that VPS35 is localised to synapses. Fig1C-F show by immuno EM that VPS35 is predominantly localised to presynaptic terminals (quantification in Fig1D), but is not present in all presynaptic terminals (Fig1C) in line with the not-complete overlap observed in confocal studies (Fig 1A-B). Information on Antibody validation: Fig S2a: Negative control processed in parallel with the immunolabelling with VPS35 Cat. No. ab10099, but preincubating the primary antibody with the blocking peptide Cat. No. ab23181 at a ratio 5:1. Fig S2b-c: Negative control processed in parallel with the immuno-gold labelling with VPS35, but without adding primary antibody, just bridging antibody and Protein A-gold.. Experimental description: Results "We first characterized the distribution of retromer in mouse hippocampal synapses."

Annotated activities:
1. activity of Vps35 [PMID 29445238]
   occurs in: presynapse (part of hippocampal formation) [PMID 29445238]

Gene products: Vps35